Pathway figure: Proposed biosynthetic pathway between flavonoid derivatives detected in H
Paper: Chemical Fingerprinting, Isolation and Characterization of Polyphenol Compounds from Heliotropium taltalense (Phil.) I.M. Johnst and Its Endothelium-Dependent Vascular Relaxation Effect in Rat Aorta. Ruth E. Barrientos, et al. Molecules. 2020 Jul;25(14):3105. PMC7397318, F4

Caption: Proposed biosynthetic pathway between flavonoid derivatives detected in H. taltalense. nd: Compound not detected.
